# Aspartate Metabolism (SMP0387421)

Organism: Escherichia coli UMN026
Category: Metabolite Pathway / Metabolic

## Proteins
PurB

## Genes in the diagram
asnB, nadB, aspA, purA, argG, argH, pyrI, pyrB, aspC, asnA, purB

## Compounds and other labels in the diagram
Adenosine monophosphate; Adenosine triphosphate; Adenylsuccinic acid; Ammonia; Argininosuccinic acid; Citrulline; Fumaric acid; Guanosine diphosphate; Guanosine triphosphate; Hydrogen peroxide; Inosinic acid; L-Arginine; L-Asparagine; L-Aspartic acid; L-Glutamic acid; L-Glutamine; N-carbamoyl-L-aspartate; NAD; Oxalacetic acid; Oxoglutaric acid; Oxygen; Phosphate; Pyrophosphate; Water

## Summary
Aspartate is synthesized from and broken down to oxaloacetate, a TCA cycle intermediate, via a reversible transamination reaction with glutamate. This reaction is catalyzed by the aminotransferase AspC or TyrB. Aspartate is a component of proteins and is involved in many biosyntheses pathways like NAD biosynthesis and beta-alanine metabolism. Aspartate can also be synthesized from fumaric acid through an aspartate ammonia lyase. Aspartate also participates in the synthesis of L-asparagine through two different methods, either through aspartate ammonia ligase or asparagine synthetase B. Aspartate is also a precursor of fumaric acid. Again it has two possible ways of synthesizing it. First set of reactions follows an adenylo succinate synthetase that yields adenylsuccinic acid and then adenylosuccinate lyase in turns leads to fumaric acid. The second way is through argininosuccinate synthase that yields argininosuccinic acid and then argininosuccinate lyase in turns leads to fumaric acid.

## References
PMID 1973930, PMID 8905232, PMID 9278503, PMID 2841129, PMID 2187483, PMID 10425677, PMID 3541901, PMID 2987841, PMID 7610040, PMID 3058695, PMID 2123815, PMID 16738553, PMID 8265357, PMID 3912513, PMID 6364131, PMID 6302686, PMID 2459698, PMID 6300835, PMID 3897210, PMID 3521591